Activation of Tumor Protein 53 leads to Premature cell differentiation
Key event relationship 2606, AOP-Wiki
Upstream event: Activation of Tumor Protein 53
Downstream event: Premature cell differentiation

Part of:
- Ionizing radiation-induced DNA damage leads to microcephaly via apoptosis and premature cell differentiation (AOP 441)